m6pr (ZFIN:ZDB-GENE-040426-2285)
Organism: Danio rerio
Type: Gene Ontology causal activity model

Annotated activities:
- m6pr has D-mannose binding [direct assay: PMID 16362416]
- m6pr acts causally upstream of or within protein targeting to lysosome [mutant phenotype: PMID 16362416]
- m6pr has protein domain specific binding [physical interaction: PMID 16362416]
Other statements:
- m6pr (located in trans-Golgi network) [direct assay: PMID 16362416]